Reaction: 3-methylthiopropyl glucosinolate,NADPH:oxygen S-oxidoreductase
KEGG reaction R13773

## Equation
Glucoiberverin + NADPH + H+ + Oxygen <=> Glucoiberin + NADP+ + H2O

## Substrate-product pairs
  Glucoiberin / Glucoiberverin (RC03500)

## Pathways
  Glucosinolate metabolism (map00966)

## Orthologs
  aliphatic glucosinolate S-oxygenase (GS-OX, K22324): Arabidopsis FMO_GS-OX5, FMO_GS-OX2, FMO_GS-OX3, FMO_GS-OX4, FMO_GS-OX1
